# (Glc)3 (LRha)1
KEGG glycan G07502

## Properties
Mass: 650.6
Composition: (Glc)3 (LRha)1

## Cross-references
CCSD
GlyTouCan: G99245AW
JCGGDB: JCGG-STR013252
